3-keto-octanoyl-CoA (cpd16790) in ModelSEED biochemistry

Formed in:
- NAD + 3-hydroxyoctanoyl-CoA <=> NADH + H+ + 3-keto-octanoyl-CoA (rxn12970)
Consumed in:
- CoA + 3-keto-octanoyl-CoA <=> Acetyl-CoA + Hexanoyl-CoA (rxn13055)